MNXR182004: hexokinase

Reaction: beta-D-glucose (MNXM1364060) + H(+) (MNXM1) + ATP (MNXM3) = ADP (MNXM40333) + D-Allose 6-phosphate (MNXM729665)
Mass and charge balanced.
EC numbers: 2.7.1.1 (hexokinase)

The same reaction in each source database:
- ModelSEED rxn36739 (hexokinase; ATP-dependent hexokinase; ATP:D-hexose 6-phosphotransferase; HEXOKINASE-RXN.c.metaexp.GLC_GLC-6-P; glucose ATP phosphotransferase; hexokinase (phosphorylating); hexokinase D; hexokinase type IV; hexokinase type IV glucokinase): ATP + beta-D-Glucose = ADP + H+ + D-Hexose 6-phosphate
- ModelSEED rxn36746 (hexokinase; ATP-dependent hexokinase; ATP:D-hexose 6-phosphotransferase; HEXOKINASE-RXN.d.metaexp.GLC_GLC-6-P; glucose ATP phosphotransferase; hexokinase (phosphorylating); hexokinase D; hexokinase type IV; hexokinase type IV glucokinase): ATP + beta-D-Glucose = ADP + H+ + D-Hexose 6-phosphate
- ModelSEED rxn38147 (HEXOKINASE-RXN.n.maizeexp.GLC_GLC-6-P; ATP-dependent hexokinase; ATP:D-hexose 6-phosphotransferase; glucose ATP phosphotransferase; hexokinase; hexokinase (phosphorylating); hexokinase D; hexokinase type IV; hexokinase type IV glucokinase): ATP + beta-D-Glucose = ADP + H+ + D-Hexose 6-phosphate
